Reaction: CO2 + Jadomycin A + H2O = L-isoleucine + 3-(2-formyl-6-hydroxy-4-methylphenyl)-8-hydroxy-1,4-dioxonaphthalene-2-carboxylate
Not balanced or not checked.

The same reaction in each source database:
- MetaCyc: 3-(2-formyl-6-hydroxy-4-methylphenyl)-8-hydroxy-1,4-dioxonaphthalene-2-carboxylate + L-isoleucine => (3aS)-jadomycin A + CO2 + H2O
- ModelSEED: L-Isoleucine + 3-(2-formyl-6-hydroxy-4-methylphenyl)-8-hydroxy-1,4-dioxonaphthalene-2-carboxylate = H2O + CO2 + H+ + Jadomycin A

Names: jadomycin A synthase; RXN-11985.c

Source identifiers: MetaCyc RXN-11985, ModelSEED rxn22293
MetaNetX MNXR117275
